MET oncogenic activation
Targeting MET Dysregulation in Cancer. Gonzalo Recondo, et al. Cancer Discov. ;10(7):922-934. PMC7781009, F1

(A) MET activation is initiated after ligand binding of the hepatocyte growth factor (HGF) to the SEMA domain to the extracellular portion of the MET receptor, inducing receptor dimerization and phosphorylation of the intracellular domain leading to downstream signaling of several pathways. The E3 ubiquitin ligase CBL binds to reside Y1003 in the juxtamembrane domain (encoded in part by exon 14), resulting in receptor ubiquitination and degradation. MET exon 14 alterations including mutations or deletions in splicing regulatory sites, leading to exon skipping, deletion of a portion of the juxtamembrane domain, impaired CBL binding, decreased MET turnover, and ongoing oncogenic downstream pathway signaling. (B) Point mutations in the tyrosine kinase domain result in ligand-independent MET activation through autophosphorylation of the tyrosine kinase domain, conveying sustained oncogenic downstream pathway signaling. (C) Focal MET amplification leads to higher levels of MET transcription and MET expression. MET amplification (high MET/CEP7 ratio) differs from chromosome 7 polysomy or copy number gain in which the entire chromosome is duplicated (low MET/CEP7 ratio). Focal MET amplification and, consequently high MET expression, leads to enhanced ligand-independent oncogenic signaling by receptor auto-dimerization or oligomerization and auto-phosphorylation. (D) Gene rearrangements involving the MET tyrosine kinase domain result in fusion proteins that typically self-dimerize in a ligand-independent manner, leading to phosphorylation of the tyrosine kinase domain.

Candidate Homo sapiens genes, from OCR of the figure and alias matching: HGF, CBL, TPR, HLA-DRB1, PTPRZ1, STARD3NL, ST7
